Tocopherol Biosynthesis

Functional roles, each with the reactions it catalyses.

4-hydroxyphenylpyruvate dioxygenase (EC 1.13.11.27)
  O2 + Phenylpyruvate => CO2 + 2-Hydroxyphenylacetate (rxn00999)
  O2 + p-hydroxyphenylpyruvate => CO2 + Homogentisate (rxn01827)

Class: Cofactors, Vitamins, Prosthetic Groups, Pigments > Quinone cofactors